Organism: Escherichia coli K-12 MG1655
Location: Cell inner membrane; Multi-pass membrane protein
General function: Involved in transporter activity
Specific function: Involved in a peptide intake transport system that plays a role in the resistance to antimicrobial peptides

## Pathways
Cationic antimicrobial peptide (CAMP) resistance (eco01503)

## Metabolites
Cysteinylglycine; D-Alanyl-D-alanine; Glutathione; Homocarnosine; L-Ala-D-Glu-meso-A2pm; L-Cystathionine

## Gene Ontology
Component: cell part; membrane
Function: transporter activity
Process: establishment of localization; transport

## References
PMID 9097039, PMID 9278503, PMID 15919996, PMID 16738553

Protein: Peptide transport system permease protein sapC (sapC, b1292, UniProt P0AGH5)